Relations of Homo sapiens TPR in Comparative Toxicogenomics Database, through Pathway Commons
Pathway Commons computed the links between genes from records about chemicals. Many just mean that two genes share a chemical or a treatment in the cited papers.

TPR has its expression controlled by ESR1 [PMID 20884965]; INS [PMID 28628672]; NOG [PMID 27188386].
TPR has its state changed by OGA.
TPR is affected by (+)-catechin [PMID 24763279]; 1-chloro-2,4-dinitrobenzene; 2,2',4,4'-Tetrabromodiphenyl ether [PMID 31675489]; 2-methylcholine [PMID 21179406]; 3,3',5,5'-tetrabromobisphenol A [PMID 31675489]; 3-isobutyl-1-methyl-7H-xanthine [PMID 28628672]; 4,4'-sulfonyldiphenol [PMID 28628672]; Bisphenol B [PMID 34186270]; Copper [PMID 30911355]; Delta(9)-tetrahydrocannabinol [PMID 16597638]; FR900359 [PMID 37730182]; Nicotine [PMID 16949557]; Phosphorus [PMID 17715259]; Rosiglitazone [PMID 25572481]; Selenium [PMID 19244175]; T-2 toxin [PMID 34581912]; Vitamin E [PMID 19244175]; all-trans-retinoic acid [PMID 15498508, 21934132]; benzatropine [PMID 34122009]; benzo[a]pyrene diol epoxide I [PMID 20018196, 26238291]; biotin [PMID 15219929]; caffeine [PMID 35688186]; chelator [PMID 30911355]; clozapine [PMID 34122009]; coumarin [PMID 35688186].
TPR is affected by dexamethasone [PMID 28628672]; dorsomorphin [PMID 27188386]; doxorubicin [PMID 29803840]; enzyme inhibitor [PMID 23301498]; geldanamycin [PMID 26705709]; genistein [PMID 20884965]; hydrogen peroxide [PMID 18951874, 34581912]; indometacin [PMID 28628672]; ivermectin [PMID 32959892]; malathion [PMID 32069766]; methylmercury chloride [PMID 26272509, 28001369]; oxybenzone [PMID 36581016]; penconazole [PMID 23811263]; phenylmercury acetate [PMID 26272509, 27188386]; poly(propyleneimine) analog [PMID 16308212]; pyrimidifen [PMID 33512557]; quercetin [PMID 35688186]; ribonucleotide; rotenone [PMID 33512557]; sodium arsenite [PMID 12679051]; tamibarotene [PMID 15498508]; testosterone enanthate [PMID 17440010]; thimerosal [PMID 27188386]; torcetrapib [PMID 23228038]; trichostatin A [PMID 24935251, 26272509, 27188386].
TPR is affected by valproic acid [PMID 23179753, 24935251, 29154799]; vorinostat [PMID 27188386].